Echdc1, ethylmalonyl-CoA decarboxylase 1 (Rattus norvegicus)
============================================================

Lipid-related gene in the LIPID MAPS Proteome Database (LMP013440). Gene ID 361465. UniProt Q6AYG5.

Synonyms: MMCD;
Alternate names: ethylmalonyl-CoA decarboxylase; methylmalonyl-CoA decarboxylase; enoyl CoA hydratase domain containing 1; enoyl Coenzyme A hydratase domain containing 1; enoyl-CoA hydratase domain-containing protein 1;
Map Location: 1p11
EC Number: 4.1.1.94
Catalytic Activity: (S)-ethylmalonyl-CoA = butanoyl-CoA + CO(2).
Catalytic Activity: (S)-methylmalonyl-CoA = propanoyl-CoA + CO(2).
Function: Decarboxylases ethylmalonyl-CoA decarboxylase, a potentially toxic metabolite, to form butyryl-CoA, suggesting it might be involved in metabolite proofreading. Also has methylmalonyl-CoA decarboxylase activity at lower level (By similarity)
Similarity: Belongs to the enoyl-CoA hydratase/isomerase family
Subcellular Location: Cytoplasm, cytosol .
KEGG pathways: Propanoate metabolism
GO function: carboxy-lyase activity (ISS); methylmalonyl-CoA decarboxylase activity (IEA)
GO component: cytosol (ISS); extracellular vesicular exosome (IEA)
Domains: ClpP/crotonase-like domain; Crotonase_core_superfam; Enoyl-CoA hydratase/isomerase, conserved site